MNXR119678: reaction in the MetaNetX namespace

Reaction: H2O2 [side 1] = O2 [side 1] + 2 e(-) [side 2]
Not balanced or not checked. Transport between compartments.
Compounds:
- H2O2 (MNXM732620; chebi:16240), H2O2, charge 0, SMILES [H]OO[H]
- O2 (MNXM735438; chebi:15379), O2, charge 0, SMILES O=O
- e(-) (MNXM861; chebi:10545)

The same reaction in each source database:
- MetaCyc RXN-15860: dioxygen [outside] + 2 H+ [outside] + 2 E- [inside] => hydrogen peroxide [outside]
